# LHX6 (LIM homeobox 6)

Organism: Homo sapiens
Source: CollecTRI
Content: signed transcription factor to target gene interactions collected from curated and text-mined resources

Targets with no sign in the literature, counted as activated by default (2):
- LHX6 (LIM homeobox 6): ExTRI; PMID 18339674, 23229549
- PITX2 (paired like homeodomain 2): ExTRI; PMID 23229549
